Relations of Homo sapiens MIR6867 in Comparative Toxicogenomics Database, through Pathway Commons

MIR6867 is affected by sodium arsenite [PMID 34032870]; toluene [PMID 28245982].